RBPJ: innate immunity interactions
Curated in InnateDB. Organism: Homo sapiens.

GATA3 interacts with RBPJ (physical association; RBPJ dna). chromatin immunoprecipitation assay, T-helper 1 cell, peripheral blood, PMID 23232398
IL6 interacts with RBPJ (physical association). electrophoretic mobility supershift assay, fibroblast, osteosarcoma cell line, PMID 10373597; unspecified method, PMID 9516466
RBPJ interacts with CR2 (physical association; CR2 dna). chromatin immunoprecipitation assay, B cell, Burkitt lymphoma cell line, PMID 19487031
RBPJ interacts with CRP (physical association; CRP dna). electrophoretic mobility supershift assay, epithelial cell, hepatoma cell, PMID 17513780
RBPJ interacts with ELAVL1 (physical association; RBPJ rna). anti bait coimmunoprecipitation, epithelial cell, cervical cancer cell line, PMID 19322201
RBPJ interacts with FCER2 (physical association; FCER2 dna). chromatin immunoprecipitation assay, B cell, Burkitt lymphoma cell line, PMID 19487031
RBPJ interacts with HES1 (physical association; HES1 dna). chromatin immunoprecipitation assay, B cell, Burkitt lymphoma cell line, PMID 19487031
TBX21 interacts with RBPJ (physical association; RBPJ dna). chromatin immunoprecipitation assay, T-helper 1 cell, peripheral blood, PMID 23232398